One subsystem of OptFlux repository model iAbaylyiV4, a genome-scale metabolic model of Acinetobacter baylyi ADP1: 3 reactions and 4 genes.
The model file names no subsystems; reactions are grouped by the subsystem or pathway that their identifiers have in BiGG, VMH, KEGG or MetaCyc, so a group may be only a fragment of its pathway.

reaction | equation | compartment | EC | gene rule | PMID
trans-2,3-dehydroadipyl-coa hydratase | h2o + trans-2,3-dehydroadipyl-coa → 3-hydroxyadipyl-coa | cytosol | - | ACIAD_RS07795 [ACIAD1692] | -
3-hydroxyadipyl-coa dehydrogenase | nad + 3-hydroxyadipyl-coa → 3-ketoadipyl-coa + nadh | cytosol | - | ACIAD_RS07785 [ACIAD1690] | -
beta-ketoadipyl coa thiolase | 3-ketoadipyl-coa + CoA → succinyl-coa + acetyl-coa | cytosol | - | pcaF [ACIAD1450] or ACIAD_RS07780 [ACIAD1689] or pcaF [ACIAD1706] | -

Genes: pcaF, ACIAD_RS07780, ACIAD_RS07795, ACIAD_RS07785

Subsystem: benzoyl-CoA degradation I (aerobic)